Organism: Rattus norvegicus
Source: CORUM 5.0

Subunits:
- Amph
- Ap2a1
- Ap2b1
- Bin1
- Cltc
- Dnm1
- Synj1

Complex: Endocytic coat complex (7 subunits)